An enzyme

Name of this enzyme: Transferred to 1.21.1.2
EC 1.3.1.63
Class: Oxidoreductases > Acting on the CH-CH group of donors > With NAD+ or NADP+ as acceptor

Comment:
- Transferred entry: 2,4-dichlorobenzoyl-CoA reductase. Now EC 1.21.1.2, 2,4-dichlorobenzoyl-CoA reductase

History:
- EC 1.3.1.63 created 2000, modified 2011, deleted 2015
